Ozone (part 27 of 46)
Homo sapiens, Comparative Toxicogenomics Database, MeSH D010126

- [Acrolein co-treated with methacrylaldehyde co-treated with alpha-pinene co-treated with Ozone] results in increased oxidation of PAPSS1 mRNA (PMID 32699268)
- [Air Pollutants results in increased abundance of [Acrolein co-treated with methacrylaldehyde co-treated with alpha-pinene co-treated with Ozone]] which results in increased oxidation of PAPSS1 mRNA (PMID 32699268)
- [Volatile Organic Compounds co-treated with Ozone] results in increased oxidation of PAPSS1 mRNA (PMID 32699268)
- [Air Pollutants results in increased abundance of Ozone] which affects the expression of PAQR6 mRNA (PMID 35430440)
- [Acrolein co-treated with methacrylaldehyde co-treated with alpha-pinene co-treated with Ozone] results in decreased expression of PARD6B mRNA (PMID 32699268)
- [Air Pollutants results in increased abundance of [Acrolein co-treated with methacrylaldehyde co-treated with alpha-pinene co-treated with Ozone]] which results in decreased expression of PARD6B mRNA (PMID 32699268)
- [Air Pollutants results in increased abundance of Ozone] which affects the expression of PARD6B mRNA (PMID 35430440)
- [Volatile Organic Compounds co-treated with Ozone] results in decreased expression of PARD6B mRNA (PMID 32699268)
- [Acrolein co-treated with methacrylaldehyde co-treated with alpha-pinene co-treated with Ozone] results in increased oxidation of PARP1 mRNA (PMID 32699268)
- [Air Pollutants results in increased abundance of [Acrolein co-treated with methacrylaldehyde co-treated with alpha-pinene co-treated with Ozone]] which results in increased oxidation of PARP1 mRNA (PMID 32699268)
- [Volatile Organic Compounds co-treated with Ozone] results in increased oxidation of PARP1 mRNA (PMID 32699268)
- [Air Pollutants results in increased abundance of Ozone] which affects the expression of PARP10 mRNA (PMID 35430440)
- [Acrolein co-treated with methacrylaldehyde co-treated with Ozone] results in decreased expression of PARP11 mRNA (PMID 32845096)
- [Acrolein co-treated with methacrylaldehyde co-treated with alpha-pinene co-treated with Ozone] results in decreased expression of PARP6 mRNA (PMID 32699268)
- [Air Pollutants results in increased abundance of [Acrolein co-treated with methacrylaldehyde co-treated with alpha-pinene co-treated with Ozone]] which results in decreased expression of PARP6 mRNA (PMID 32699268)
- [Volatile Organic Compounds co-treated with Ozone] results in decreased expression of PARP6 mRNA (PMID 32699268)
- [Air Pollutants results in increased abundance of Ozone] which affects the expression of PARVG mRNA (PMID 35430440)
- [Acrolein co-treated with methacrylaldehyde co-treated with alpha-pinene co-treated with Ozone] results in increased oxidation of PATJ mRNA (PMID 32699268)
- [Air Pollutants results in increased abundance of [Acrolein co-treated with methacrylaldehyde co-treated with alpha-pinene co-treated with Ozone]] which results in increased oxidation of PATJ mRNA (PMID 32699268)
- [Volatile Organic Compounds co-treated with Ozone] results in increased oxidation of PATJ mRNA (PMID 32699268)
- [Acrolein co-treated with methacrylaldehyde co-treated with alpha-pinene co-treated with Ozone] results in increased oxidation of PAWR mRNA (PMID 32699268)
- [Air Pollutants results in increased abundance of [Acrolein co-treated with methacrylaldehyde co-treated with alpha-pinene co-treated with Ozone]] which results in increased oxidation of PAWR mRNA (PMID 32699268)
- [Volatile Organic Compounds co-treated with Ozone] results in increased oxidation of PAWR mRNA (PMID 32699268)
- [Air Pollutants results in increased abundance of Ozone] which affects the expression of PAXIP1 mRNA (PMID 35430440)
- [Air Pollutants results in increased abundance of Ozone] which affects the expression of PBRM1 mRNA (PMID 35430440)
- [Air Pollutants results in increased abundance of Ozone] which affects the expression of PBX2 mRNA (PMID 35430440)
- [Air Pollutants results in increased abundance of Ozone] which affects the expression of PBX3 mRNA (PMID 35430440)
- [Acrolein co-treated with methacrylaldehyde co-treated with alpha-pinene co-treated with Ozone] results in increased oxidation of PBXIP1 mRNA (PMID 32699268)
- [Air Pollutants results in increased abundance of [Acrolein co-treated with methacrylaldehyde co-treated with alpha-pinene co-treated with Ozone]] which results in increased oxidation of PBXIP1 mRNA (PMID 32699268)
- [Volatile Organic Compounds co-treated with Ozone] results in increased oxidation of PBXIP1 mRNA (PMID 32699268)
- [Acrolein co-treated with methacrylaldehyde co-treated with alpha-pinene co-treated with Ozone] results in increased expression of PC mRNA (PMID 32699268)
- [Air Pollutants results in increased abundance of [Acrolein co-treated with methacrylaldehyde co-treated with alpha-pinene co-treated with Ozone]] which results in increased expression of PC mRNA (PMID 32699268)
- [Volatile Organic Compounds co-treated with Ozone] results in increased expression of PC mRNA (PMID 32699268)
- [Acrolein co-treated with methacrylaldehyde co-treated with alpha-pinene co-treated with Ozone] results in increased expression of PCBP4 mRNA (PMID 32699268)
- [Air Pollutants results in increased abundance of [Acrolein co-treated with methacrylaldehyde co-treated with alpha-pinene co-treated with Ozone]] which results in increased expression of PCBP4 mRNA (PMID 32699268)
- [Volatile Organic Compounds co-treated with Ozone] results in increased expression of PCBP4 mRNA (PMID 32699268)
- [Acrolein co-treated with methacrylaldehyde co-treated with alpha-pinene co-treated with Ozone] results in increased oxidation of PCCA mRNA (PMID 32699268)
- [Air Pollutants results in increased abundance of [Acrolein co-treated with methacrylaldehyde co-treated with alpha-pinene co-treated with Ozone]] which results in increased oxidation of PCCA mRNA (PMID 32699268)
- [Volatile Organic Compounds co-treated with Ozone] results in increased oxidation of PCCA mRNA (PMID 32699268)
- [Acrolein co-treated with methacrylaldehyde co-treated with alpha-pinene co-treated with Ozone] results in increased oxidation of PCCB mRNA (PMID 32699268)
- [Air Pollutants results in increased abundance of [Acrolein co-treated with methacrylaldehyde co-treated with alpha-pinene co-treated with Ozone]] which results in increased oxidation of PCCB mRNA (PMID 32699268)
- [Air Pollutants results in increased abundance of Ozone] which affects the expression of PCCB mRNA (PMID 35430440)
- [Volatile Organic Compounds co-treated with Ozone] results in increased oxidation of PCCB mRNA (PMID 32699268)
- [Acrolein co-treated with methacrylaldehyde co-treated with alpha-pinene co-treated with Ozone] results in increased expression of PCDH18 mRNA (PMID 32699268)
- [Air Pollutants results in increased abundance of [Acrolein co-treated with methacrylaldehyde co-treated with alpha-pinene co-treated with Ozone]] which results in increased expression of PCDH18 mRNA (PMID 32699268)
- [Volatile Organic Compounds co-treated with Ozone] results in increased expression of PCDH18 mRNA (PMID 32699268)
- [Acrolein co-treated with methacrylaldehyde co-treated with alpha-pinene co-treated with Ozone] results in decreased expression of PCF11 mRNA (PMID 32699268)
- [Air Pollutants results in increased abundance of [Acrolein co-treated with methacrylaldehyde co-treated with alpha-pinene co-treated with Ozone]] which results in decreased expression of PCF11 mRNA (PMID 32699268)
- [Volatile Organic Compounds co-treated with Ozone] results in decreased expression of PCF11 mRNA (PMID 32699268)
- [Air Pollutants results in increased abundance of Ozone] which affects the expression of PCID2 mRNA (PMID 35430440)
- [Air Pollutants results in increased abundance of Ozone] which affects the expression of PCNP mRNA (PMID 35430440)
- [Acrolein co-treated with methacrylaldehyde co-treated with alpha-pinene co-treated with Ozone] results in increased oxidation of PCNT mRNA (PMID 32699268)
- [Air Pollutants results in increased abundance of [Acrolein co-treated with methacrylaldehyde co-treated with alpha-pinene co-treated with Ozone]] which results in increased oxidation of PCNT mRNA (PMID 32699268)
- [Volatile Organic Compounds co-treated with Ozone] results in increased oxidation of PCNT mRNA (PMID 32699268)
- [Air Pollutants results in increased abundance of Ozone] which affects the expression of PCNX1 mRNA (PMID 35430440)
- [Air Pollutants results in increased abundance of Ozone] which affects the expression of PCNX3 mRNA (PMID 35430440)
- [Air Pollutants results in increased abundance of Ozone] which affects the expression of PCSK5 mRNA (PMID 35430440)
- [Acrolein co-treated with methacrylaldehyde co-treated with alpha-pinene co-treated with Ozone] results in increased oxidation of PCYOX1L mRNA (PMID 32699268)
- [Air Pollutants results in increased abundance of [Acrolein co-treated with methacrylaldehyde co-treated with alpha-pinene co-treated with Ozone]] which results in increased oxidation of PCYOX1L mRNA (PMID 32699268)
- [Volatile Organic Compounds co-treated with Ozone] results in increased oxidation of PCYOX1L mRNA (PMID 32699268)
- [Aripiprazole co-treated with Ozone] results in increased expression of PDCD1LG2 mRNA (PMID 31476115)
- [Air Pollutants results in increased abundance of Ozone] which affects the expression of PDCD2 mRNA (PMID 35430440)
- [Air Pollutants results in increased abundance of Ozone] which affects the expression of PDCD6 mRNA (PMID 35430440)
- [Acrolein co-treated with methacrylaldehyde co-treated with alpha-pinene co-treated with Ozone] results in increased expression of PDCD6IP mRNA (PMID 32699268)
- [Air Pollutants results in increased abundance of [Acrolein co-treated with methacrylaldehyde co-treated with alpha-pinene co-treated with Ozone]] which results in increased expression of PDCD6IP mRNA (PMID 32699268)
- [Volatile Organic Compounds co-treated with Ozone] results in increased expression of PDCD6IP mRNA (PMID 32699268)
- [Air Pollutants results in increased abundance of Ozone] which affects the expression of PDE2A mRNA (PMID 35430440)
- [Air Pollutants results in increased abundance of Ozone] which affects the expression of PDE3B mRNA (PMID 35430440)
- [Acrolein co-treated with methacrylaldehyde co-treated with alpha-pinene co-treated with Ozone] results in increased oxidation of PDE4D mRNA (PMID 32699268)
- [Air Pollutants results in increased abundance of [Acrolein co-treated with methacrylaldehyde co-treated with alpha-pinene co-treated with Ozone]] which results in increased oxidation of PDE4D mRNA (PMID 32699268)
- [Volatile Organic Compounds co-treated with Ozone] results in increased oxidation of PDE4D mRNA (PMID 32699268)
- [Acrolein co-treated with methacrylaldehyde co-treated with alpha-pinene co-treated with Ozone] results in decreased expression of PDE8A mRNA (PMID 32699268)
- [Air Pollutants results in increased abundance of [Acrolein co-treated with methacrylaldehyde co-treated with alpha-pinene co-treated with Ozone]] which results in decreased expression of PDE8A mRNA (PMID 32699268)
- [Volatile Organic Compounds co-treated with Ozone] results in decreased expression of PDE8A mRNA (PMID 32699268)
- [Aripiprazole co-treated with Ozone] results in decreased expression of PDGFC mRNA (PMID 31476115)
- [Air Pollutants results in increased abundance of Ozone] which affects the expression of PDHA1 mRNA (PMID 35430440)
- [Air Pollutants results in increased abundance of Ozone] which affects the expression of PDIA3 mRNA (PMID 35430440)
- [Acrolein co-treated with methacrylaldehyde co-treated with Ozone] results in increased expression of PDIA5 mRNA (PMID 32845096)
- [Air Pollutants results in increased abundance of Ozone] which affects the expression of PDIK1L mRNA (PMID 35430440)
- [Acrolein co-treated with methacrylaldehyde co-treated with alpha-pinene co-treated with Ozone] results in increased oxidation of PDK2 mRNA (PMID 32699268)
- [Air Pollutants results in increased abundance of [Acrolein co-treated with methacrylaldehyde co-treated with alpha-pinene co-treated with Ozone]] which results in increased oxidation of PDK2 mRNA (PMID 32699268)
- [Air Pollutants results in increased abundance of Ozone] which affects the expression of PDK2 mRNA (PMID 35430440)
- [Volatile Organic Compounds co-treated with Ozone] results in increased oxidation of PDK2 mRNA (PMID 32699268)
- [Acrolein co-treated with methacrylaldehyde co-treated with alpha-pinene co-treated with Ozone] results in increased expression of PDK3 mRNA (PMID 32699268)
- [Air Pollutants results in increased abundance of [Acrolein co-treated with methacrylaldehyde co-treated with alpha-pinene co-treated with Ozone]] which results in increased expression of PDK3 mRNA (PMID 32699268)
- [Volatile Organic Compounds co-treated with Ozone] results in increased expression of PDK3 mRNA (PMID 32699268)
- [Acrolein co-treated with methacrylaldehyde co-treated with alpha-pinene co-treated with Ozone] affects the expression of PDLIM2 mRNA (PMID 32699268)
- [Air Pollutants results in increased abundance of [Acrolein co-treated with methacrylaldehyde co-treated with alpha-pinene co-treated with Ozone]] which affects the expression of PDLIM2 mRNA (PMID 32699268)
- [Air Pollutants results in increased abundance of Ozone] which affects the expression of PDLIM2 mRNA (PMID 35430440)
- [Volatile Organic Compounds co-treated with Ozone] affects the expression of PDLIM2 mRNA (PMID 32699268)
- [Acrolein co-treated with methacrylaldehyde co-treated with alpha-pinene co-treated with Ozone] results in increased oxidation of PDLIM5 mRNA (PMID 32699268)
- [Air Pollutants results in increased abundance of [Acrolein co-treated with methacrylaldehyde co-treated with alpha-pinene co-treated with Ozone]] which results in increased oxidation of PDLIM5 mRNA (PMID 32699268)
- [Volatile Organic Compounds co-treated with Ozone] results in increased oxidation of PDLIM5 mRNA (PMID 32699268)
- [Air Pollutants results in increased abundance of Ozone] which affects the expression of PDLIM7 mRNA (PMID 35430440)
- [Acrolein co-treated with methacrylaldehyde co-treated with alpha-pinene co-treated with Ozone] results in increased oxidation of PDPK1 mRNA (PMID 32699268)
- [Acrolein co-treated with methacrylaldehyde co-treated with Ozone] results in increased oxidation of PDPK1 mRNA (PMID 32845096)
- [Air Pollutants results in increased abundance of [Acrolein co-treated with methacrylaldehyde co-treated with alpha-pinene co-treated with Ozone]] which results in increased oxidation of PDPK1 mRNA (PMID 32699268)
- [Air Pollutants results in increased abundance of Ozone] which affects the expression of PDPK1 mRNA (PMID 35430440)
- [Volatile Organic Compounds co-treated with Ozone] results in increased oxidation of PDPK1 mRNA (PMID 32699268)
- [Acrolein co-treated with methacrylaldehyde co-treated with alpha-pinene co-treated with Ozone] results in decreased expression of PDPR mRNA (PMID 32699268)
- [Air Pollutants results in increased abundance of [Acrolein co-treated with methacrylaldehyde co-treated with alpha-pinene co-treated with Ozone]] which results in decreased expression of PDPR mRNA (PMID 32699268)
- [Volatile Organic Compounds co-treated with Ozone] results in decreased expression of PDPR mRNA (PMID 32699268)
- [Acrolein co-treated with methacrylaldehyde co-treated with alpha-pinene co-treated with Ozone] results in increased oxidation of PDXDC1 mRNA (PMID 32699268)
- [Air Pollutants results in increased abundance of [Acrolein co-treated with methacrylaldehyde co-treated with alpha-pinene co-treated with Ozone]] which results in increased oxidation of PDXDC1 mRNA (PMID 32699268)
- [Volatile Organic Compounds co-treated with Ozone] results in increased oxidation of PDXDC1 mRNA (PMID 32699268)
- [Air Pollutants results in increased abundance of Ozone] which affects the expression of PDXK mRNA (PMID 35430440)
- [Air Pollutants results in increased abundance of Ozone] which affects the expression of PEA15 mRNA (PMID 35430440)
- [Acrolein co-treated with methacrylaldehyde co-treated with alpha-pinene co-treated with Ozone] results in decreased expression of PEAR1 mRNA (PMID 32699268)
- [Air Pollutants results in increased abundance of [Acrolein co-treated with methacrylaldehyde co-treated with alpha-pinene co-treated with Ozone]] which results in decreased expression of PEAR1 mRNA (PMID 32699268)
- [Volatile Organic Compounds co-treated with Ozone] results in decreased expression of PEAR1 mRNA (PMID 32699268)
- [Air Pollutants results in increased abundance of Ozone] which affects the expression of PECAM1 mRNA (PMID 35430440)
- [Acrolein co-treated with methacrylaldehyde co-treated with alpha-pinene co-treated with Ozone] results in increased oxidation of PEG10 mRNA (PMID 32699268)
- [Air Pollutants results in increased abundance of [Acrolein co-treated with methacrylaldehyde co-treated with alpha-pinene co-treated with Ozone]] which results in increased oxidation of PEG10 mRNA (PMID 32699268)
- [Volatile Organic Compounds co-treated with Ozone] results in increased oxidation of PEG10 mRNA (PMID 32699268)
- [Acrolein co-treated with methacrylaldehyde co-treated with alpha-pinene co-treated with Ozone] results in increased expression of PEG13 mRNA (PMID 32699268)
- [Acrolein co-treated with methacrylaldehyde co-treated with Ozone] results in increased expression of PEG13 mRNA (PMID 32845096)
- [Air Pollutants results in increased abundance of [Acrolein co-treated with methacrylaldehyde co-treated with alpha-pinene co-treated with Ozone]] which results in increased expression of PEG13 mRNA (PMID 32699268)
- [Volatile Organic Compounds co-treated with Ozone] results in increased expression of PEG13 mRNA (PMID 32699268)
- [Air Pollutants results in increased abundance of Ozone] which affects the expression of PELI2 mRNA (PMID 35430440)
- [Air Pollutants results in increased abundance of Ozone] which affects the expression of PELI3 mRNA (PMID 35430440)
- [Air Pollutants results in increased abundance of Ozone] which affects the expression of PEMT mRNA (PMID 35430440)
- [Acrolein co-treated with methacrylaldehyde co-treated with alpha-pinene co-treated with Ozone] results in increased oxidation of PEPD mRNA (PMID 32699268)
- [Air Pollutants results in increased abundance of [Acrolein co-treated with methacrylaldehyde co-treated with alpha-pinene co-treated with Ozone]] which results in increased oxidation of PEPD mRNA (PMID 32699268)
- [Volatile Organic Compounds co-treated with Ozone] results in increased oxidation of PEPD mRNA (PMID 32699268)
- [Air Pollutants results in increased abundance of Ozone] which affects the expression of PER1 mRNA (PMID 35430440)
- [Air Pollutants results in increased abundance of Ozone] which affects the expression of PET117 mRNA (PMID 35430440)
- [Acrolein co-treated with methacrylaldehyde co-treated with alpha-pinene co-treated with Ozone] results in increased oxidation of PEX1 mRNA (PMID 32699268)
- [Air Pollutants results in increased abundance of [Acrolein co-treated with methacrylaldehyde co-treated with alpha-pinene co-treated with Ozone]] which results in increased oxidation of PEX1 mRNA (PMID 32699268)
- [Volatile Organic Compounds co-treated with Ozone] results in increased oxidation of PEX1 mRNA (PMID 32699268)
- [Acrolein co-treated with methacrylaldehyde co-treated with alpha-pinene co-treated with Ozone] results in decreased expression of PEX26 mRNA (PMID 32699268)
- [Air Pollutants results in increased abundance of [Acrolein co-treated with methacrylaldehyde co-treated with alpha-pinene co-treated with Ozone]] which results in decreased expression of PEX26 mRNA (PMID 32699268)
- [Air Pollutants results in increased abundance of Ozone] which affects the expression of PEX26 mRNA (PMID 35430440)
- [Volatile Organic Compounds co-treated with Ozone] results in decreased expression of PEX26 mRNA (PMID 32699268)
- [Acrolein co-treated with methacrylaldehyde co-treated with alpha-pinene co-treated with Ozone] results in increased oxidation of PFDN1 mRNA (PMID 32699268)
- [Air Pollutants results in increased abundance of [Acrolein co-treated with methacrylaldehyde co-treated with alpha-pinene co-treated with Ozone]] which results in increased oxidation of PFDN1 mRNA (PMID 32699268)
- [Volatile Organic Compounds co-treated with Ozone] results in increased oxidation of PFDN1 mRNA (PMID 32699268)
- [Air Pollutants results in increased abundance of Ozone] which affects the expression of PFDN4 mRNA (PMID 35430440)
- [Acrolein co-treated with methacrylaldehyde co-treated with alpha-pinene co-treated with Ozone] results in decreased expression of PFKFB3 mRNA (PMID 32699268)
- [Air Pollutants results in increased abundance of [Acrolein co-treated with methacrylaldehyde co-treated with alpha-pinene co-treated with Ozone]] which results in decreased expression of PFKFB3 mRNA (PMID 32699268)
- [Air Pollutants results in increased abundance of Ozone] which affects the expression of PFKFB3 mRNA (PMID 35430440)
- [Volatile Organic Compounds co-treated with Ozone] results in decreased expression of PFKFB3 mRNA (PMID 32699268)
- [Air Pollutants results in increased abundance of Ozone] which affects the expression of PFKFB4 mRNA (PMID 35430440)
- [Air Pollutants results in increased abundance of Ozone] which affects the expression of PFKL mRNA (PMID 35430440)
- [Acrolein co-treated with methacrylaldehyde co-treated with alpha-pinene co-treated with Ozone] results in increased oxidation of PFKM mRNA (PMID 32699268)
- [Acrolein co-treated with methacrylaldehyde co-treated with Ozone] results in increased oxidation of PFKM mRNA (PMID 32845096)
- [Air Pollutants results in increased abundance of [Acrolein co-treated with methacrylaldehyde co-treated with alpha-pinene co-treated with Ozone]] which results in increased oxidation of PFKM mRNA (PMID 32699268)
- [Volatile Organic Compounds co-treated with Ozone] results in increased oxidation of PFKM mRNA (PMID 32699268)
- [Acrolein co-treated with methacrylaldehyde co-treated with alpha-pinene co-treated with Ozone] results in increased oxidation of PGAP3 mRNA (PMID 32699268)
- [Air Pollutants results in increased abundance of [Acrolein co-treated with methacrylaldehyde co-treated with alpha-pinene co-treated with Ozone]] which results in increased oxidation of PGAP3 mRNA (PMID 32699268)
- [Volatile Organic Compounds co-treated with Ozone] results in increased oxidation of PGAP3 mRNA (PMID 32699268)
- [Air Pollutants results in increased abundance of Ozone] which affects the expression of PGK1 mRNA (PMID 35430440)
- [Air Pollutants results in increased abundance of Ozone] which affects the expression of PGRMC2 mRNA (PMID 35430440)
- [Acrolein co-treated with methacrylaldehyde co-treated with alpha-pinene co-treated with Ozone] results in increased oxidation of PHB2 mRNA (PMID 32699268)
- [Air Pollutants results in increased abundance of [Acrolein co-treated with methacrylaldehyde co-treated with alpha-pinene co-treated with Ozone]] which results in increased oxidation of PHB2 mRNA (PMID 32699268)
- [Volatile Organic Compounds co-treated with Ozone] results in increased oxidation of PHB2 mRNA (PMID 32699268)
- [Air Pollutants results in increased abundance of Ozone] which affects the expression of PHC2 mRNA (PMID 35430440)
- [Air Pollutants results in increased abundance of Ozone] which affects the expression of PHF10 mRNA (PMID 35430440)
- [Acrolein co-treated with methacrylaldehyde co-treated with alpha-pinene co-treated with Ozone] results in decreased expression of and results in increased oxidation of PHF11 mRNA (PMID 32699268)
- [Air Pollutants results in increased abundance of [Acrolein co-treated with methacrylaldehyde co-treated with alpha-pinene co-treated with Ozone]] which results in decreased expression of and results in increased oxidation of PHF11 mRNA (PMID 32699268)
- [Volatile Organic Compounds co-treated with Ozone] results in decreased expression of and results in increased oxidation of PHF11 mRNA (PMID 32699268)
- [Air Pollutants results in increased abundance of Ozone] which affects the expression of PHF12 mRNA (PMID 35430440)
- [Acrolein co-treated with methacrylaldehyde co-treated with alpha-pinene co-treated with Ozone] results in decreased expression of PHF14 mRNA (PMID 32699268)
- [Air Pollutants results in increased abundance of [Acrolein co-treated with methacrylaldehyde co-treated with alpha-pinene co-treated with Ozone]] which results in decreased expression of PHF14 mRNA (PMID 32699268)
- [Volatile Organic Compounds co-treated with Ozone] results in decreased expression of PHF14 mRNA (PMID 32699268)
- [Acrolein co-treated with methacrylaldehyde co-treated with alpha-pinene co-treated with Ozone] results in increased oxidation of PHF19 mRNA (PMID 32699268)
- [Air Pollutants results in increased abundance of [Acrolein co-treated with methacrylaldehyde co-treated with alpha-pinene co-treated with Ozone]] which results in increased oxidation of PHF19 mRNA (PMID 32699268)
- [Volatile Organic Compounds co-treated with Ozone] results in increased oxidation of PHF19 mRNA (PMID 32699268)
- [Air Pollutants results in increased abundance of Ozone] which affects the expression of PHF20L1 mRNA (PMID 35430440)
- [Acrolein co-treated with methacrylaldehyde co-treated with alpha-pinene co-treated with Ozone] results in increased oxidation of PHGDH mRNA (PMID 32699268)
- [Air Pollutants results in increased abundance of [Acrolein co-treated with methacrylaldehyde co-treated with alpha-pinene co-treated with Ozone]] which results in increased oxidation of PHGDH mRNA (PMID 32699268)
- [Volatile Organic Compounds co-treated with Ozone] results in increased oxidation of PHGDH mRNA (PMID 32699268)
- [Acrolein co-treated with methacrylaldehyde co-treated with alpha-pinene co-treated with Ozone] results in decreased expression of PHKA1 mRNA (PMID 32699268)
- [Air Pollutants results in increased abundance of [Acrolein co-treated with methacrylaldehyde co-treated with alpha-pinene co-treated with Ozone]] which results in decreased expression of PHKA1 mRNA (PMID 32699268)
- [Volatile Organic Compounds co-treated with Ozone] results in decreased expression of PHKA1 mRNA (PMID 32699268)
- [Air Pollutants results in increased abundance of Ozone] which affects the expression of PHKG2 mRNA (PMID 35430440)
- [Acrolein co-treated with methacrylaldehyde co-treated with alpha-pinene co-treated with Ozone] results in increased expression of PHLDB1 mRNA (PMID 32699268)
- [Air Pollutants results in increased abundance of [Acrolein co-treated with methacrylaldehyde co-treated with alpha-pinene co-treated with Ozone]] which results in increased expression of PHLDB1 mRNA (PMID 32699268)
- [Volatile Organic Compounds co-treated with Ozone] results in increased expression of PHLDB1 mRNA (PMID 32699268)
- [Air Pollutants results in increased abundance of Ozone] which affects the expression of PHOSPHO1 mRNA (PMID 35430440)
- [Acrolein co-treated with methacrylaldehyde co-treated with alpha-pinene co-treated with Ozone] affects the expression of and affects the oxidation of PHRF1 mRNA (PMID 32699268)
- [Air Pollutants results in increased abundance of [Acrolein co-treated with methacrylaldehyde co-treated with alpha-pinene co-treated with Ozone]] which affects the expression of and affects the oxidation of PHRF1 mRNA (PMID 32699268)
- [Air Pollutants results in increased abundance of Ozone] which affects the expression of PHRF1 mRNA (PMID 35430440)
- [Volatile Organic Compounds co-treated with Ozone] affects the expression of and affects the oxidation of PHRF1 mRNA (PMID 32699268)
- [Air Pollutants results in increased abundance of Ozone] which affects the expression of PHTF1 mRNA (PMID 35430440)
- [Acrolein co-treated with methacrylaldehyde co-treated with alpha-pinene co-treated with Ozone] results in increased oxidation of PIAS3 mRNA (PMID 32699268)
- [Air Pollutants results in increased abundance of [Acrolein co-treated with methacrylaldehyde co-treated with alpha-pinene co-treated with Ozone]] which results in increased oxidation of PIAS3 mRNA (PMID 32699268)
- [Volatile Organic Compounds co-treated with Ozone] results in increased oxidation of PIAS3 mRNA (PMID 32699268)
- [Ozone results in increased oxidation of dimethylselenide] which results in increased expression of PICART1 mRNA (PMID 33656867)
- [Air Pollutants results in increased abundance of Ozone] which affects the expression of PIDD1 mRNA (PMID 35430440)
- [Acrolein co-treated with methacrylaldehyde co-treated with alpha-pinene co-treated with Ozone] results in increased oxidation of PIGC mRNA (PMID 32699268)
- [Air Pollutants results in increased abundance of [Acrolein co-treated with methacrylaldehyde co-treated with alpha-pinene co-treated with Ozone]] which results in increased oxidation of PIGC mRNA (PMID 32699268)
- [Volatile Organic Compounds co-treated with Ozone] results in increased oxidation of PIGC mRNA (PMID 32699268)
- [Acrolein co-treated with methacrylaldehyde co-treated with alpha-pinene co-treated with Ozone] results in decreased expression of and results in increased oxidation of PIGN mRNA (PMID 32699268)
- [Air Pollutants results in increased abundance of [Acrolein co-treated with methacrylaldehyde co-treated with alpha-pinene co-treated with Ozone]] which results in decreased expression of and results in increased oxidation of PIGN mRNA (PMID 32699268)
- [Volatile Organic Compounds co-treated with Ozone] results in decreased expression of and results in increased oxidation of PIGN mRNA (PMID 32699268)
- [Acrolein co-treated with methacrylaldehyde co-treated with alpha-pinene co-treated with Ozone] results in increased expression of PIGU mRNA (PMID 32699268)
